Target: SYNJ2BP
Organism: Homo sapiens
Identifier: P57105
Protein name: Synaptojanin-2-binding protein

Regulation collected from pathway and interaction resources:
1. ACVR2A (Activin receptor type-2A) acts on SYNJ2BP [BioGRID, HINT, HPRD, Lit-BM-17, PhosphoPoint; PMID 15451561, 11882656]
2. ACVR2B (Activin receptor type-2B) acts on SYNJ2BP [HINT, HPRD, Lit-BM-17, PhosphoPoint; PMID 11882656, 15451561]
3. AR (Androgen receptor) regulates transcription of SYNJ2BP [HTRIdb; PMID 20610535]
4. FOXP3 (Forkhead box protein P3) regulates transcription of SYNJ2BP [HTRIdb; PMID 20554955]
5. Binding partners, no direction known: ACTB [HINT, HPRD; PMID 11673475, 11696420]; LRP1 [HPRD, Lit-BM-17; PMID 10827173]; LRP2 [HPRD, Lit-BM-17; PMID 10827173]; RALBP1 [Cui2007, HINT, HPRD, Wang; PMID 11882656, 15451561]; SYNJ2 [HPRD, Lit-BM-17; PMID 10357812]; USHBP1 [HuRI, IntAct; PMID 25416956, 32296183]

Intercellular roles and location: intracellular, transmembrane, transmembrane predicted
NetPath pathways: Notch
SignaLink pathways: Notch